Pathway figure: Dynamics of the Heat Stress Response of Ceramides with Different Fatty-Acyl Chain Lengths in Baker’s Yeast
Paper: Dynamics of the Heat Stress Response of Ceramides with Different Fatty-Acyl Chain Lengths in Baker’s Yeast. Po-Wei Chen, et al. PLoS Comput Biol. 2015 Aug;11(8):e1004373. PMC4524633, F2

Caption: Left panel: Detailed pathway of ceramide biosynthesis and utilization. The pathway consists of three major subsystems: synthesis and utilization of DHC (left column), synthesis and utilization of PHC (right column), and fatty acid elongation and desaturation (center column). V1, V6, V11, V16, V21, V26, V30, V34, V38 and V42 represent fluxes catalyzed by ceramide synthase. V3, V8, V13, V18, V23, and V28, V32, V36, V40 and V44 represent fluxes catalyzed by dihydroceramidase and phytoceramidase, respectively. Reactions exiting the system to the left or right, namely V5, V10, V15, V20, V25, V29, V33, V37, V41 and V45, represent fluxes catalyzed by IPC synthase, while reactions entering the system from the left or right, V2, V7, V12, V17, V22, V27, V31, V35, V39 and V43, represent fluxes catalyzed by IPCase (Isc1). V4, V9, V14, V19, V24 represent DHC hydroxylase. The vertically shown reactions represent reactions catalyzed by other enzymes, such as remodelase (V46), fatty acid elongases (V47, V48, V50, V51, V52, and V53), and desaturase (V49). The boxes marked “IPC” summarily account for the complex sphingolipids IPC, MIPC, and M(IP)2C and their inter-conversions. This simplification seems reasonable as all three, IPC, MIPC and M(IP)2C, can serve as sources for the production of DHC and PHC. Right panel: The dynamic flux estimation is partly based on some fluxes whose magnitudes we took from our previous model []. The table summarizes these fluxes and indicates on the right how they constrain fluxes in our present model.
